Regulon: HSFA1E regulon
Species: Arabidopsis thaliana
Database: PlantRegMap
Regulator gene: AT3G02990, heat shock transcription factor A1E

Targets (1):
- HSFA2 (AT2G26150), heat shock transcription factor A2: FunTFBS, literature, motif, motif_CE, motif_DGF (seedling)
